Organism: Rickettsia prowazekii (strain Madrid E)

Member: 2-dehydro-3-deoxyphosphooctonate aldolase, gene kdsA (RP062), UniProt Q9ZE84, EC 2.5.1.55
  D-arabinose 5-phosphate + phosphoenolpyruvate + H2O = 3-deoxy-alpha-D-manno-2-octulosonate-8-phosphate + phosphate [RHEA:14053]
  Location: Cytoplasm
Member: 3-deoxy-manno-octulosonate cytidylyltransferase, gene kdsB (RP379), UniProt Q9ZDF0, EC 2.7.7.38
  3-deoxy-alpha-D-manno-oct-2-ulosonate + CTP = CMP-3-deoxy-beta-D-manno-octulosonate + diphosphate [RHEA:23448]
  Location: Cytoplasm
  Evidence for the pathway: by sequence model

Pathway: lipopolysaccharide biosynthesis (bacterial outer membrane biogenesis) in Rickettsia prowazekii (strain Madrid E).
